Possible Homo sapiens genes, matched automatically to the figure's text: GDF15, DDIT3, IK

Caption: Scheme summarizes the K8-induced signaling pathway in glioblastoma cell apoptosis.
Paper: Isochaihulactone-induced DDIT3 causes ER stress-PERK independent apoptosis in glioblastoma multiforme cells. Sheng-Feng Tsai, et al. Oncotarget. 2017 Jan 17;8(3):4051-4061. PMC5354812, F7
Pathway figure: Isochaihulactone-induced DDIT3 causes ER stress-PERK independent apoptosis in glioblastoma multiforme cells
